Reaction: scyllo-inosose + H(+) + NADPH = scyllo-inositol + NADP(+)
Mass and charge balanced.
Compounds:
- scyllo-inosose (MNXM1102164; chebi:17811), C6H10O6, charge 0, SMILES O=C1[C@@H](O)[C@H](O)[C@@H](O)[C@H](O)[C@H]1O
- H(+) (MNXM1; mnx:PROTON), H, charge 1, SMILES [H+]
- NADPH (MNXM738702; chebi:57783), C21H26N7O17P3, charge -4, SMILES NC(=O)C1=CN([C@@H]2O[C@H](COP(=O)([O-])OP(=O)([O-])OC[C@H]3O[C@@H](N4C=NC5=C4N=CN=C5N)[C@H](OP(=O)([O-])[O-])[C@@H]3O)[C@@H](O)[C@H]2O)C=CC1
- scyllo-inositol (MNXM1371100; chebi:10642), C6H12O6, charge 0, SMILES O[C@H]1[C@H](O)[C@@H](O)[C@H](O)[C@@H](O)[C@@H]1O
- NADP(+) (MNXM5; chebi:58349), C21H25N7O17P3, charge -3, SMILES NC(=O)C1=CC=C[N+]([C@@H]2O[C@H](COP(=O)([O-])OP(=O)([O-])OC[C@H]3O[C@@H](N4C=NC5=C4N=CN=C5N)[C@H](OP(=O)([O-])[O-])[C@@H]3O)[C@@H](O)[C@H]2O)=C1

The same reaction in each source database:
- KEGG: scyllo-Inositol + NADP+ <=> 2,4,6/3,5-Pentahydroxycyclohexanone + NADPH + H+
- MetaCyc: scyllo-inositol + NADP+ <=> scyllo-inosose + NADPH + H+
- Rhea: scyllo-inositol + NADP(+) = scyllo-inosose + NADPH + H(+)
- ModelSEED: NADP + scyllo-Inositol = NADPH + H+ + 2-Inosose

Names: scyllo-inositol:NADP+ oxidoreductase; R09954; scyllo-inositol 2-dehydrogenase (NADP(+))
EC numbers: 1.1.1.-; 1.1.1.371 (scyllo-inositol 2-dehydrogenase (NADP(+)))
Source identifiers: KEGG R09954, MetaCyc RXN-14347, Rhea 39063, ModelSEED rxn16801
MetaNetX MNXR113350
